# 2',3'-cyclic-nucleotide 2'-phosphodiesterase
EC 3.1.4.16
Class: Hydrolases > Acting on ester bonds > Phosphoric-diester hydrolases
Systematic name: nucleoside-2',3'-cyclic-phosphate 3'-nucleotidohydrolase
Also called: ribonucleoside 2',3'-cyclic phosphate diesterase; 2',3 '-cyclic AMP phosphodiesterase; 2',3'-cyclic nucleotidase; cyclic 2',3'-nucleotide 2'-phosphodiesterase; cyclic 2',3'-nucleotide phosphodiesterase; 2',3'-cyclic nucleoside monophosphate phosphodiesterase; 2',3'-cyclic AMP 2'-phosphohydrolase; cyclic phosphodiesterase:3'-nucleotidase; 2',3'-cyclic nucleotide phosphohydrolase; 2':3'-cyclic phosphodiesterase; 2':3'-cyclic nucleotide phosphodiesterase:3'-nucleotidase

Reaction
- nucleoside 2',3'-cyclic phosphate + H2O = nucleoside 3'-phosphate

Reactions in KEGG
- 2',3'-Cyclic nucleotide + H2O <=> Nucleoside 3'-phosphate (R03423)
- 2',3'-Cyclic AMP + H2O <=> 3'-AMP (R03537)
- 2',3'-Cyclic UMP + H2O <=> 3'-UMP (R03538)
- 2',3'-Cyclic CMP + H2O <=> 3'-CMP (R03929)
- 2',3'-Cyclic GMP + H2O <=> Guanosine 3'-phosphate (R05135)

Substrates
- nucleoside 2',3'-cyclic phosphate; H2O

Products
- nucleoside 3'-phosphate

Pathways
- Purine metabolism (map00230)
- Pyrimidine metabolism (map00240)
- Metabolic pathways (map01100)

Comment
- Also hydrolyses 3'-nucleoside monophosphates and bis-4-nitrophenyl phosphate, but not 3'-deoxynucleotides. Similar reactions are carried out by EC 4.6.1.24 (ribonuclease T1) and EC 4.6.1.18 (pancreatic ribonuclease).

Orthologs
- 2',3'-cyclic-nucleotide 2'-phosphodiesterase / phosphoenolpyruvate phosphatase (K24670)
- 2',3'-cyclic-nucleotide 2'-phosphodiesterase (ymdB, K09769)
- 2',3'-cyclic-nucleotide 2'-phosphodiesterase / 3'-nucleotidase / 5'-nucleotidase (yfkN, K08693)
- 2',3'-cyclic-nucleotide 2'-phosphodiesterase / 3'-nucleotidase (cpdB, K01119): E. coli cpdB

History
- EC 3.1.4.16 created 1972, modified 1976

References
- ANRAKU Y. A NEW CYCLIC PHOSPHODIESTERASE HAVING A 3'-NUCLEOTIDASE ACTIVITY FROM ESCHERICHIA COLI B. I. PURIFICATION AND SOME PROPERTIES OF THE ENZYME. J Biol Chem 239:3412-9 (1964) PMID:14245396
- ANRAKU Y. A NEW CYCLIC PHOSPHODIESTERASE HAVING A 3'-NUCLEOTIDASE ACTIVITY FROM ESCHERICHIA COLI B. II. FURTHER STUDIES ON SUBSTRATE SPECIFICITY AND MODE OF ACTION OF THE ENZYME. J Biol Chem 239:3420-4 (1964) PMID:14245397
- Center MS and Behal FJ. A cyclic phosphodiesterase with 3'-nucleotidase activity from Proteus mirabilis. J Biol Chem 243:138-43 (1968) PMID:4295113
- Olafson RW et al. Studies on 2',3'-cyclic nucleotide-3'-phosphohydrolase from brain. Can J Biochem 47:961-6 (1969) PMID:4310670
- Unemoto T and Hayashi M. Chloride ion as a modifier of 2',3'-cyclic phosphodiesterase purified from halophilic Vibrio alginolyticus. Biochim Biophys Acta 171:89-102 (1969) PMID:4303200
